Reactions of a pathway with the enzymes measured for them
1. H+ + NADP+ + 2 Reduced ferredoxin <-> NADPH + 2 Oxidized ferredoxin
   ferredoxin---NADP+ reductase (EC 1.18.1.2): Bacillus subtilis yumC (O05268); Bos taurus FDXR (P08165); Spinacia oleracea PETF (P00221), PETH (P00455), FDX3 (P27788); Zea mays PETF (P00221), Q41736
   inhibitors (-): Heparin; NH4Cl; Procion Red
   cofactors: FAD
2. O2 + Reduced ferredoxin + Progesterone <-> H2O + Oxidized ferredoxin + 11beta-Hydroxyprogesterone
3. O2 + Reduced ferredoxin + 11-Deoxycorticosterone <-> H2O + Oxidized ferredoxin + Corticosterone
   steroid 11beta-monooxygenase (EC 1.14.15.4): Rattus norvegicus Cyp11b1 (P15393)
   inhibitors (-): S-Petasin
4. O2 + Reduced ferredoxin + 11-Deoxycortisol <-> H2O + Oxidized ferredoxin + Cortisol
5. NADP+ + 20alpha-Hydroxy-4-pregnen-3-one <-> H+ + NADPH + Progesterone
   20alpha-hydroxysteroid dehydrogenase (EC 1.1.1.149): Homo sapiens AKR1C4 (P17516), AKR1C3 (P42330), AKR1C2 (P52895), AKR1C1 (Q04828); Tetrahymena pyriformis P35430
   estradiol 17beta-dehydrogenase (EC 1.1.1.62): Rattus norvegicus Akr1c1 (Q3MHS3)
   With NAD(+) or NADP(+) as acceptor (EC 1.1.1): Arabidopsis thaliana AKR4C9 (Q0PGJ6); Equus caballus AKR1C23 (Q1XAA8)
6. NAD+ + 20alpha-Hydroxy-4-pregnen-3-one <-> NADH + H+ + Progesterone
   3(or 17)beta-hydroxysteroid dehydrogenase (EC 1.1.1.51): Homo sapiens HSD17B10 (Q99714); Rattus norvegicus Akr1c12 (Q2MHD9)
   3alpha-hydroxysteroid 3-dehydrogenase (EC 1.1.1.357): Homo sapiens
   estradiol 17beta-dehydrogenase (EC 1.1.1.62): Homo sapiens
7. UDPglucuronate + 5alpha-Androstane-3alpha-ol-17-one <-> UDP + Androsterone glucuronide
8. UDPglucuronate + Testosterone <-> UDP + Testosterone glucuronide
   glucuronosyltransferase (EC 2.4.1.17): Homo sapiens
9. UDPglucuronate + Estradiol-17beta <-> UDP + Estradiol-17beta 3-glucuronide
   glucuronosyltransferase (EC 2.4.1.17): Homo sapiens UGT1A1 (P22309), UGT1A10 (Q9HAW8); Macaca mulatta Q95KM4
10. UDPglucuronate + 3alpha-Hydroxy-5beta-androstan-17-one <-> UDP + Etiocholan-3alpha-ol-17-one 3-glucuronide
11. UDPglucuronate + 2-Methoxyestrone <-> UDP + 2-Methoxyestrone 3-glucuronide
12. UDPglucuronate + 2-Hydroxyestrone <-> UDP + 2-Hydroxyestrone O-glucuronide
   glucuronosyltransferase (EC 2.4.1.17): Homo sapiens UGT2B7 (P16662), UGT1A1 (P22309), UGT1A3 (P35503)
   inhibitors (-): Flunitrazepam
13. UDPglucuronate + 4-Hydroxyestradiol <-> UDP + 4-Hydroxyestradiol O-glucuronide
   glucuronosyltransferase (EC 2.4.1.17): Homo sapiens UGT2B7 (P16662), UGT1A1 (P22309), UGT1A3 (P35503)
   inhibitors (-): Flunitrazepam
14. UDPglucuronate + Nalorphine <-> UDP + Nalorphine O-glucuronide
   glucuronosyltransferase (EC 2.4.1.17): Homo sapiens UGT2B7 (P16662)
   inhibitors (-): Flunitrazepam
15. UDPglucuronate + Buprenorphine <-> UDP + Buprenorphine O-glucuronide
   glucuronosyltransferase (EC 2.4.1.17): Homo sapiens UGT2B7 (P16662), UGT1A1 (P22309)
   inhibitors (-): Flunitrazepam
16. UDPglucuronate + Estriol <-> UDP + 16-Glucuronide-estriol
17. UDPglucuronate + 2-Methoxyestradiol-17beta <-> UDP + 2-Methoxy-estradiol-17beta 3-glucuronide
18. UDPglucuronate + Estrone <-> UDP + Estrone glucuronide
19. UDPglucuronate + 4-Hydroxyestrone <-> UDP + 4-Hydroxyestrone O-glucuronide
   glucuronosyltransferase (EC 2.4.1.17): Homo sapiens UGT2B7 (P16662), UGT1A1 (P22309), UGT1A3 (P35503)
   inhibitors (-): Flunitrazepam
20. UDPglucuronate + 2-Hydroxyestradiol <-> UDP + 2-Hydroxyestradiol O-glucuronide
   glucuronosyltransferase (EC 2.4.1.17): Homo sapiens UGT2B7 (P16662), UGT1A1 (P22309), UGT1A3 (P35503)
   inhibitors (-): Flunitrazepam
21. NAD+ + 5alpha-Androstane-3alpha-ol-17-one <-> NADH + H+ + 5alpha-Androstane-3,17-dione
   3alpha-hydroxysteroid dehydrogenase (A-specific) (EC 1.1.1.213): Mesocricetus auratus; Rattus norvegicus Akr1c9 (P23457)
   3(or 17)beta-hydroxysteroid dehydrogenase (EC 1.1.1.51): Homo sapiens HSD17B10 (Q99714)
   retinol dehydrogenase (EC 1.1.1.105): Homo sapiens RDH16 (O75452)
   3alpha-hydroxysteroid dehydrogenase (B-specific) (EC 1.1.1.50): Comamonas testosteroni hsdA (P80702); Pseudomonas sp.; Rattus norvegicus
   With NAD(+) or NADP(+) as acceptor (EC 1.1.1): Homo sapiens DHRS9 (Q9BPW9)
   3alpha-hydroxysteroid 3-dehydrogenase (EC 1.1.1.357): Homo sapiens HSD17B6 (O14756), AKR1C2 (P52895)
   carbonyl reductase (NADPH) (EC 1.1.1.184): Mesocricetus auratus Q9Z245
   inhibitors (-): (13E)-(15S)-11alpha,15-Dihydroxy-9-oxoprost-13-enoate; (13E)-(15S)-15-Hydroxy-9-oxoprosta-10,13-dienoate; 13-cis-Retinol; 6alpha-Methylprednisolone; Acetaminophen; Arachidonate; Aspirin; Betamethasone; Citral; Cortisol; Cortisone; Dexamethasone; Ibuprofen; Indomethacin; Meclofenamate; Oxyphenbutazone; Prednisolone; Prednisone; Prostaglandin A2; Prostaglandin B1; Prostaglandin B2; Prostaglandin F1alpha; Prostaglandin F2alpha; Prostaglandin I2; Retinol; Retinol-(cellular-retinol-binding-protein); Salicylate; Thromboxane B2; Tolmetin; Zomepirac
22. NADP+ + 5alpha-Androstane-3alpha-ol-17-one <-> H+ + NADPH + 5alpha-Androstane-3,17-dione
   trans-1,2-dihydrobenzene-1,2-diol dehydrogenase (EC 1.3.1.20): Homo sapiens AKR1C2 (P52895); Oryctolagus cuniculus
   alcohol dehydrogenase (NADP+) (EC 1.1.1.2): Gallus gallus
   aldehyde reductase (EC 1.1.1.21): Gallus gallus
   3alpha-hydroxysteroid dehydrogenase (A-specific) (EC 1.1.1.213): Homo sapiens AKR1C4 (P17516), AKR1C3 (P42330), AKR1C2 (P52895); Mesocricetus auratus; Rattus norvegicus Akr1c9 (P23457)
   3alpha-hydroxysteroid dehydrogenase (B-specific) (EC 1.1.1.50): Bos taurus; Homo sapiens AKR1C4 (P17516); Mus musculus; Rattus norvegicus
   retinol dehydrogenase (EC 1.1.1.105): Homo sapiens RDH16 (O75452)
   carbonyl reductase (NADPH) (EC 1.1.1.184): Gallus gallus; Homo sapiens CBR1 (P16152); Mus musculus Cbr2 (P08074); Oryctolagus cuniculus
   3(or 17)alpha-hydroxysteroid dehydrogenase (EC 1.1.1.209): Mus musculus Akr1c21 (Q91WR5)
   With NAD(+) or NADP(+) as acceptor (EC 1.1.1): Arabidopsis thaliana AKR4C8 (O80944), AKR4C9 (Q0PGJ6); Homo sapiens
   inhibitors (-): (13E)-(15S)-15-Hydroxy-9-oxoprosta-10,13-dienoate; 11-Deoxycorticosterone; 3-Oxo-5beta-cholanate; 3alpha,12alpha-Dihydroxy-5beta-cholanate; 3alpha-Hydroxy-5beta-cholanate; Chenodeoxycholate; Dexamethasone; Hexestrol; Ibuprofen; Indomethacin; Meclofenamate; Medroxyprogesterone; Prostaglandin E2; Salicylate
23. O2 + Reduced flavoprotein + Testosterone <-> H2O + Oxidized flavoprotein + 7alpha-Hydroxytestosterone
24. O2 + Reduced adrenal ferredoxin + Androst-4-ene-3,17-dione <-> H2O + Oxidized adrenal ferredoxin + 11beta-Hydroxyandrost-4-ene-3,17-dione
25. O2 + Cholesterol + Reduced adrenal ferredoxin <-> H2O + Oxidized adrenal ferredoxin + 4-Methylpentanal + Pregnenolone
   cholesterol monooxygenase (side-chain-cleaving) (EC 1.14.15.6): Bos taurus CYP11A1 (P00189); Homo sapiens CYP11A1 (P05108)
26. O2 + Reduced adrenal ferredoxin + Corticosterone <-> H2O + Oxidized adrenal ferredoxin + 18-Hydroxycorticosterone
27. O2 + Reduced adrenal ferredoxin + Cholesta-5,7-dien-3beta-ol <-> H2O + Oxidized adrenal ferredoxin + 4-Methylpentanal + 7-Dehydropregnenolone
   cholesterol monooxygenase (side-chain-cleaving) (EC 1.14.15.6): Bos taurus CYP11A1 (P00189); Homo sapiens CYP11A1 (P05108)
28. 3'-Phosphoadenylyl sulfate + Estradiol-17beta <-> Adenosine 3',5'-bisphosphate + Estradiol-17beta 3-sulfate
   estrone sulfotransferase (EC 2.8.2.4): Homo sapiens SULT1E1 (P49888); Mus musculus Sult1e1 (P49891)
   alcohol sulfotransferase (EC 2.8.2.2): Mus musculus Sult2b1 (O35400)
   inhibitors (-): Vanadate
29. NAD+ + Estradiol-17beta <-> NADH + H+ + Estrone
   3(or 17)beta-hydroxysteroid dehydrogenase (EC 1.1.1.51): Homo sapiens HSD17B10 (Q99714); Rattus norvegicus Akr1c12 (Q2MHD9)
   3alpha(17beta)-hydroxysteroid dehydrogenase (NAD+) (EC 1.1.1.239): Mesocricetus auratus
   estradiol 17beta-dehydrogenase (EC 1.1.1.62): Homo sapiens; Mus musculus Hsd17b8 (P50171)
   3beta(or 20alpha)-hydroxysteroid dehydrogenase (EC 1.1.1.210): Homo sapiens AKR1D1 (P51857)
   3alpha-hydroxysteroid 3-dehydrogenase (EC 1.1.1.357): Homo sapiens
30. O2 + Reduced acceptor + Estradiol-17beta <-> H2O + Acceptor + 6beta-Hydroxyestradiol-17beta
31. NADH + H+ + O2 + Estradiol-17beta <-> NAD+ + H2O + 2-Hydroxyestradiol-17beta
32. NADP+ + Estradiol-17beta <-> H+ + NADPH + Estrone
   With NAD(+) or NADP(+) as acceptor (EC 1.1.1): Mus musculus Akr1c21 (Q91WR5)
   estradiol 17beta-dehydrogenase (EC 1.1.1.62): Gallus gallus; Homo sapiens HSD17B1 (P14061), HSD17B7 (P56937), HSD17B12 (Q53GQ0); Rattus norvegicus Akr1c1 (Q3MHS3)
33. H+ + NADPH + O2 + Estradiol-17beta <-> H2O + NADP+ + Estriol
   unspecific monooxygenase (EC 1.14.14.1): Homo sapiens CYP1A2 (P05177), CYP3A4 (P08684)
34. Formate + Estradiol-17beta <-> 19-Oxotestosterone
35. H+ + NADPH + O2 + Estradiol-17beta <-> H2O + NADP+ + 2-Hydroxyestradiol-17beta
   unspecific monooxygenase (EC 1.14.14.1): Homo sapiens CYP1A2 (P05177), CYP3A4 (P08684), CYP1B1 (Q16678)
36. NADP+ + 17alpha,20alpha-Dihydroxypregn-4-en-3-one <-> H+ + NADPH + 17alpha-Hydroxyprogesterone
   20alpha-hydroxysteroid dehydrogenase (EC 1.1.1.149): Tetrahymena pyriformis P35430
   carbonyl reductase (NADPH) (EC 1.1.1.184): Homo sapiens CBR1 (P16152); Mus musculus Cbr1 (P48758)
   estradiol 17beta-dehydrogenase (EC 1.1.1.62): Rattus norvegicus Akr1c1 (Q3MHS3)
   inhibitors (-): Barbital; Dienestrol; Hexestrol; Imirestat; Phenobarbital; Quercitrin; Stilbestrol; Tolrestat
37. NAD+ + 17alpha,20alpha-Dihydroxypregn-4-en-3-one <-> NADH + H+ + 17alpha-Hydroxyprogesterone
   3(or 17)beta-hydroxysteroid dehydrogenase (EC 1.1.1.51): Rattus norvegicus Akr1c12 (Q2MHD9)
38. NADP+ + 3alpha-Hydroxy-5beta-androstan-17-one <-> H+ + NADPH + 5beta-Androstane-3,17-dione
   carbonyl reductase (NADPH) (EC 1.1.1.184): Mus musculus Cbr2 (P08074); Oryctolagus cuniculus; Rattus norvegicus Dcxr (Q920P0)
   3alpha-hydroxysteroid dehydrogenase (A-specific) (EC 1.1.1.213): Homo sapiens AKR1C2 (P52895); Mesocricetus auratus; Rattus norvegicus Akr1c9 (P23457)
   3alpha-hydroxysteroid dehydrogenase (B-specific) (EC 1.1.1.50): Homo sapiens AKR1C4 (P17516); Mus musculus
   3(or 17)alpha-hydroxysteroid dehydrogenase (EC 1.1.1.209): Mus musculus Akr1c21 (Q91WR5)
39. NAD+ + 3alpha-Hydroxy-5beta-androstan-17-one <-> NADH + H+ + 5beta-Androstane-3,17-dione
   3alpha-hydroxysteroid dehydrogenase (A-specific) (EC 1.1.1.213): Mesocricetus auratus; Rattus norvegicus Akr1c9 (P23457)
   3(or 17)beta-hydroxysteroid dehydrogenase (EC 1.1.1.51): Rattus norvegicus Akr1c12 (Q2MHD9)
   3beta(or 20alpha)-hydroxysteroid dehydrogenase (EC 1.1.1.210): Homo sapiens AKR1D1 (P51857)
   3alpha-hydroxysteroid 3-dehydrogenase (EC 1.1.1.357): Homo sapiens AKR1C2 (P52895)
   carbonyl reductase (NADPH) (EC 1.1.1.184): Mesocricetus auratus Q9Z245
40. S-Adenosyl-L-methionine + 2-Hydroxyestrone <-> S-Adenosyl-L-homocysteine + 2-Methoxyestrone
41. S-Adenosyl-L-methionine + 2-Hydroxyestradiol-17beta <-> S-Adenosyl-L-homocysteine + 2-Methoxyestradiol-17beta
42. NAD+ + Cortol <-> NADH + H+ + Urocortisol
43. NAD+ + 3alpha,20alpha,21-Trihydroxy-5beta-pregnane-11-one <-> NADH + H+ + 3alpha,21-Dihydroxy-5beta-pregnane-11,20-dione
44. 3'-Phosphoadenylyl sulfate + 2-Methoxyestrone <-> Adenosine 3',5'-bisphosphate + 2-Methoxyestrone 3-sulfate
45. 3'-Phosphoadenylyl sulfate + 2-Methoxyestradiol-17beta <-> Adenosine 3',5'-bisphosphate + 2-Methoxyestradiol-17beta 3-sulfate
46. Alcohol + 3'-Phosphoadenylyl sulfate + 3beta-Hydroxyandrost-5-en-17-one <-> Adenosine 3',5'-bisphosphate + 3beta-Hydroxyandrost-5-en-17-one 3-sulfate
47. 3'-Phosphoadenylyl sulfate + 3beta-Hydroxyandrost-5-en-17-one <-> Adenosine 3',5'-bisphosphate + 3beta-Hydroxyandrost-5-en-17-one 3-sulfate
   bile-salt sulfotransferase (EC 2.8.2.14): Homo sapiens SULT2A1 (Q06520)
   estrone sulfotransferase (EC 2.8.2.4): Homo sapiens SULT1E1 (P49888); Mus musculus Sult1e1 (P49891)
   alcohol sulfotransferase (EC 2.8.2.2): Homo sapiens SULT2A1 (Q06520); Mus musculus Sult2b1 (O35400), Sult2a1 (P52843); Rattus norvegicus Sult2b1 (Q29YR5)
   Sulfotransferases (EC 2.8.2): Arabidopsis thaliana; Homo sapiens
48. 3'-Phosphoadenylyl sulfate + Estrone <-> Adenosine 3',5'-bisphosphate + Estrone 3-sulfate
   estrone sulfotransferase (EC 2.8.2.4): Cavia porcellus SULT1E1 (P49887); Homo sapiens SULT1E1 (P49888)
49. NAD+ + 3beta-Hydroxy-5alpha-pregnane-20-one <-> NADH + H+ + 5alpha-Pregnane-3,20-dione
   alcohol dehydrogenase (EC 1.1.1.1): Homo sapiens ADH1C (P00326)
50. H+ + NADPH + 5alpha-Androstane-17beta-ol-3-one <-> NADP+ + 5alpha-Androstane-3alpha,17beta-diol
   alcohol dehydrogenase (NADP+) (EC 1.1.1.2): Gallus gallus
   3alpha-hydroxysteroid dehydrogenase (B-specific) (EC 1.1.1.50): Homo sapiens AKR1C4 (P17516); Mus musculus; Rattus norvegicus Akr1c9 (P23457)
   3alpha-hydroxysteroid dehydrogenase (A-specific) (EC 1.1.1.213): Homo sapiens AKR1C3 (P42330), AKR1C2 (P52895); Mesocricetus auratus
   retinol dehydrogenase (EC 1.1.1.105): Homo sapiens RDH16 (O75452)
   With NAD(+) or NADP(+) as acceptor (EC 1.1.1): Homo sapiens AKR1C4 (P17516), AKR1C2 (P52895); Mus musculus Akr1c21 (Q91WR5)
   trans-1,2-dihydrobenzene-1,2-diol dehydrogenase (EC 1.3.1.20): Rattus norvegicus
   3(or 17)alpha-hydroxysteroid dehydrogenase (EC 1.1.1.209): Mus musculus Akr1c21 (Q91WR5)
   3alpha-hydroxysteroid 3-dehydrogenase (EC 1.1.1.357): Homo sapiens AKR1C4 (P17516), AKR1C3 (P42330)
   carbonyl reductase (NADPH) (EC 1.1.1.184): Homo sapiens CBR3 (O75828); Mus musculus; Oryctolagus cuniculus
   inhibitors (-): Acetaminophen; Aspirin; Estradiol-17beta; Ethynyl estradiol; Flufenamic acid; Ibuprofen; Indomethacin; Medroxyprogesterone acetate; Norethindrone; Progesterone; Salicylate; Testosterone; Tolmetin
51. Acceptor + 5alpha-Androstane-17beta-ol-3-one <-> Reduced acceptor + Testosterone
52. NADH + H+ + 16alpha-Hydroxyandrost-4-ene-3,17-dione <-> NAD+ + 16alpha-Hydroxydehydroepiandrosterone
53. H+ + NADPH + 16alpha-Hydroxyandrost-4-ene-3,17-dione <-> NADP+ + 16alpha-Hydroxydehydroepiandrosterone
54. H+ + NADPH + O2 + Cholesterol <-> H2O + NADP+ + 20alpha-Hydroxycholesterol
55. H+ + NADPH + O2 + Cholesterol <-> H2O + NADP+ + 22beta-Hydroxycholesterol
56. NAD+ + 3beta-Hydroxy-5beta-pregnane-20-one <-> NADH + H+ + 5beta-Pregnane-3,20-dione
   alcohol dehydrogenase (EC 1.1.1.1): Homo sapiens ADH1C (P00326)
57. NAD+ + Cortolone <-> NADH + H+ + Tetrahydrocortisone
58. H+ + NADPH + 17alpha,21-Dihydroxy-5beta-pregnane-3,11,20-trione <-> NADP+ + Tetrahydrocortisone
   3alpha-hydroxysteroid dehydrogenase (A-specific) (EC 1.1.1.213): Mesocricetus auratus
   3alpha-hydroxysteroid dehydrogenase (B-specific) (EC 1.1.1.50): Mus musculus
   3(or 17)alpha-hydroxysteroid dehydrogenase (EC 1.1.1.209): Mus musculus Akr1c21 (Q91WR5)
59. NADP+ + 17alpha,21-Dihydroxy-5beta-pregnane-3,11,20-trione <-> H+ + NADPH + Cortisone
   Delta4-3-oxosteroid 5beta-reductase (EC 1.3.1.3): Rattus norvegicus Akr1d1 (P31210)
   activators (+): Reduced glutathione
   inhibitors (-): p-Chloromercuribenzenesulfonate
60. NADH + H+ + 17alpha,21-Dihydroxy-5beta-pregnane-3,11,20-trione <-> NAD+ + Tetrahydrocortisone
   3alpha-hydroxysteroid dehydrogenase (A-specific) (EC 1.1.1.213): Mesocricetus auratus
   3alpha-hydroxysteroid dehydrogenase (B-specific) (EC 1.1.1.50): Comamonas testosteroni hsdA (P80702)
61. NADP+ + 3alpha,11beta,21-Trihydroxy-20-oxo-5beta-pregnan-18-al <-> H+ + NADPH + 11beta,21-Dihydroxy-3,20-oxo-5beta-pregnan-18-al
62. NAD+ + 3alpha,11beta,21-Trihydroxy-20-oxo-5beta-pregnan-18-al <-> NADH + H+ + 11beta,21-Dihydroxy-3,20-oxo-5beta-pregnan-18-al
63. H2O + NADP+ + Formate + Estrone <-> H+ + NADPH + O2 + 19-Oxoandrost-4-ene-3,17-dione
64. Acceptor + 5beta-Androstane-17beta-ol-3-one <-> Reduced acceptor + Testosterone
65. NADH + H+ + 5beta-Androstane-17beta-ol-3-one <-> NAD+ + 5beta-Androstane-3beta,17beta-diol
   alcohol dehydrogenase (EC 1.1.1.1): Equus caballus P00328; Homo sapiens ADH1C (P00326)
66. H+ + NADPH + 5beta-Androstane-17beta-ol-3-one <-> NADP+ + Androstanediol
   prostaglandin-F synthase (EC 1.1.1.188): Bos taurus AKR1C3 (P52897)
   3alpha-hydroxysteroid dehydrogenase (B-specific) (EC 1.1.1.50): Homo sapiens AKR1C4 (P17516)
   3alpha-hydroxysteroid dehydrogenase (A-specific) (EC 1.1.1.213): Homo sapiens AKR1C2 (P52895)
67. NAD+ + Estradiol-17alpha <-> NADH + H+ + Estrone
68. NADP+ + Estradiol-17alpha <-> H+ + NADPH + Estrone
   With NAD(+) or NADP(+) as acceptor (EC 1.1.1): Oryctolagus cuniculus
   3(or 17)alpha-hydroxysteroid dehydrogenase (EC 1.1.1.209): Mus musculus Akr1c21 (Q91WR5)
69. NAD+ + Pregnanediol <-> NADH + H+ + 3alpha-Hydroxy-5beta-pregnane-20-one
70. NADP+ + Tetrahydrocorticosterone <-> H+ + NADPH + 3alpha,21-Dihydroxy-5beta-pregnane-11,20-dione
71. NAD+ + Tetrahydrocorticosterone <-> NADH + H+ + 3alpha,21-Dihydroxy-5beta-pregnane-11,20-dione
72. NAD+ + Tetrahydrocorticosterone <-> NADH + H+ + 11beta,21-Dihydroxy-5beta-pregnane-3,20-dione
73. NADP+ + Tetrahydrocorticosterone <-> H+ + NADPH + 11beta,21-Dihydroxy-5beta-pregnane-3,20-dione
   3(or 17)alpha-hydroxysteroid dehydrogenase (EC 1.1.1.209): Mus musculus Akr1c21 (Q91WR5)
74. NAD+ + 5beta-Androstane-3beta-ol-17-one <-> NADH + H+ + 5beta-Androstane-3,17-dione
   alcohol dehydrogenase (EC 1.1.1.1): Equus caballus P00328; Homo sapiens ADH1B (P00325), ADH1C (P00326); Mesocricetus auratus
75. H2O + NADP+ + Acetate + 3beta-Hydroxyandrost-5-en-17-one <-> H+ + NADPH + O2 + 17alpha-Hydroxypregnenolone
76. O2 + Reduced acceptor + 11beta-Hydroxyprogesterone <-> H2O + Acceptor + Corticosterone
77. NADP+ + Corticosterone <-> H+ + NADPH + 11-Dehydrocorticosterone
   11beta-hydroxysteroid dehydrogenase (EC 1.1.1.146): Homo sapiens HSD11B1 (P28845); Mesocricetus auratus HSD11B1 (Q6R0J2); Rattus norvegicus Hsd11b1 (P16232)
   inhibitors (-): Carbenoxolone
78. NAD+ + Corticosterone <-> NADH + H+ + 11-Dehydrocorticosterone
   With NAD(+) or NADP(+) as acceptor (EC 1.1.1): Homo sapiens HSD11B2 (P80365)
   inhibitors (-): 3-((3-Cholamidopropyl)dimethylammonium)-1-propanesulfonate
79. NAD+ + Cortisol <-> NADH + H+ + Cortisone
   11beta-hydroxysteroid dehydrogenase (EC 1.1.1.146): Felis silvestris catus; Homo sapiens HSD11B1 (P28845)
   3(or 17)beta-hydroxysteroid dehydrogenase (EC 1.1.1.51): Homo sapiens HSD17B10 (Q99714)
   With NAD(+) or NADP(+) as acceptor (EC 1.1.1): Homo sapiens HSD11B2 (P80365)
   inhibitors (-): 2,2'-Dihydroxybiphenyl; 4-n-Nonylphenol; 4-tert-Octylphenol; Abietate; Bisphenol A; Dibenzoylmethane; Diethyldithiocarbamate; Endosulfan; Fusidic acid; Glycyrrhetinate; Zearalenone
80. H+ + NADPH + Cortisol <-> NADP+ + 11beta,17alpha,21-Trihydroxypregnenolone
81. NADP+ + Cortisol <-> H+ + NADPH + Cortisone
   11beta-hydroxysteroid dehydrogenase (EC 1.1.1.146): Cavia porcellus HSD11B1 (Q6QLL4); Felis silvestris catus; Homo sapiens HSD11B1 (P28845); Mesocricetus auratus HSD11B1 (Q6R0J2)
   inhibitors (-): 2-Hydroxyflavanone; 4-Hydroxyflavanone; 6-Hydroxyflavanone; Abietate; Flavanone; Glycyrrhetinate; Methyl jasmonate; Naringenin
82. NADH + H+ + Cortisol <-> NAD+ + 11beta,17alpha,21-Trihydroxypregnenolone
83. Cortisol <-> 11beta,17alpha,21-Trihydroxy-5beta-pregnane-3,20-dione
84. O2 + Reduced acceptor + Progesterone <-> H2O + Acceptor + 11alpha-Hydroxyprogesterone
85. O2 + Reduced acceptor + Progesterone <-> H2O + Acceptor + 17alpha-Hydroxyprogesterone
86. O2 + Reduced acceptor + Progesterone <-> H2O + Acceptor + 11-Deoxycorticosterone
87. H+ + NADPH + Progesterone <-> NADP+ + 5beta-Pregnane-3,20-dione
   3alpha-hydroxysteroid dehydrogenase (A-specific) (EC 1.1.1.213): Homo sapiens AKR1C2 (P52895)
   3alpha-hydroxysteroid dehydrogenase (B-specific) (EC 1.1.1.50): Homo sapiens AKR1C4 (P17516)
   Delta4-3-oxosteroid 5beta-reductase (EC 1.3.1.3): Rattus norvegicus
88. Acceptor + 5alpha-Androstane-3,17-dione <-> Reduced acceptor + Androst-4-ene-3,17-dione
89. Acceptor + 7alpha-Hydroxytestosterone <-> Reduced acceptor + 7alpha-Hydroxyandrost-4-ene-3,17-dione
90. NADP+ + 11beta-Hydroxyandrost-4-ene-3,17-dione <-> H+ + NADPH + Adrenosterone
91. NAD+ + 11beta-Hydroxyandrost-4-ene-3,17-dione <-> NADH + H+ + Adrenosterone
92. O2 + Reduced acceptor + Pregnenolone <-> H2O + Acceptor + 21-Hydroxypregnenolone
93. NAD+ + Pregnenolone <-> NADH + H+ + Progesterone
   3beta-hydroxy-Delta5-steroid dehydrogenase (EC 1.1.1.145): Mus musculus Hsd3b1 (P24815), Hsd3b3 (P26150)
94. O2 + Reduced acceptor + Pregnenolone <-> H2O + Acceptor + 17alpha-Hydroxypregnenolone
95. NADP+ + Pregnenolone <-> H+ + NADPH + Progesterone
96. Acceptor + 18-Hydroxycorticosterone <-> 2 H+ + Reduced acceptor + Aldosterone
97. H+ + NADPH + O2 + Estrone <-> H2O + NADP+ + 2-Hydroxyestrone
   unspecific monooxygenase (EC 1.14.14.1): Homo sapiens CYP1A2 (P05177), CYP3A4 (P08684)
98. NADH + H+ + O2 + Estrone <-> NAD+ + H2O + 2-Hydroxyestrone
99. H+ + NADPH + O2 + Estrone <-> H2O + NADP+ + 16alpha-Hydroxyestrone
   unspecific monooxygenase (EC 1.14.14.1): Homo sapiens CYP3A4 (P08684)
100. Acceptor + 5beta-Androstane-3,17-dione <-> Reduced acceptor + Androst-4-ene-3,17-dione
101. Acceptor + 21-Hydroxy-5beta-pregnane-3,11,20-trione <-> Reduced acceptor + 11-Dehydrocorticosterone
102. Acceptor + 11beta,21-Dihydroxy-5beta-pregnane-3,20-dione <-> Reduced acceptor + Corticosterone
103. Acceptor + 5beta-Pregnane-3,20-dione <-> Reduced acceptor + Progesterone
104. Acceptor + 11beta,21-Dihydroxy-3,20-oxo-5beta-pregnan-18-al <-> Reduced acceptor + Aldosterone
105. H2O + Acceptor + 21-Deoxycortisol <-> O2 + Reduced acceptor + 11beta-Hydroxyprogesterone
106. NADP+ + Estriol <-> H+ + NADPH + 16alpha-Hydroxyestrone
107. NAD+ + Estriol <-> NADH + H+ + 16alpha-Hydroxyestrone
108. O2 + Reduced acceptor + 17alpha-Hydroxyprogesterone <-> H2O + Acceptor + 11-Deoxycortisol
109. H+ + NADPH + O2 + 17alpha-Hydroxyprogesterone <-> H2O + NADP+ + 21-Deoxycortisol
110. 17alpha-Hydroxyprogesterone <-> Acetaldehyde + Androst-4-ene-3,17-dione
111. NADP+ + Urocortisol <-> H+ + NADPH + 11beta,17alpha,21-Trihydroxy-5beta-pregnane-3,20-dione
   3alpha-hydroxysteroid dehydrogenase (B-specific) (EC 1.1.1.50): Homo sapiens AKR1C4 (P17516)
   inhibitors (-): Dexamethasone; Dexamethasone 21-hemisuccinate; Dexamethasone acetate; Testosterone
112. NAD+ + Urocortisol <-> NADH + H+ + 11beta,17alpha,21-Trihydroxy-5beta-pregnane-3,20-dione
113. NAD+ + 3alpha,21-Dihydroxy-5beta-pregnane-11,20-dione <-> NADH + H+ + 21-Hydroxy-5beta-pregnane-3,11,20-trione
114. NADP+ + 3alpha,21-Dihydroxy-5beta-pregnane-11,20-dione <-> H+ + NADPH + 21-Hydroxy-5beta-pregnane-3,11,20-trione
115. H2O + 3beta-Hydroxyandrost-5-en-17-one 3-sulfate <-> Sulfate + 3beta-Hydroxyandrost-5-en-17-one
116. H2O + Estrone 3-sulfate <-> Sulfate + Estrone
117. NADP+ + 5alpha-Pregnane-3,20-dione <-> H+ + NADPH + Progesterone
   cholestenone 5alpha-reductase (EC 1.3.1.22): Arabidopsis thaliana DET2 (Q38944); Digitalis lanata; Rattus norvegicus; Solanum lycopersicum DET2 (Q5K2N1)
118. O2 + Reduced acceptor + 21-Deoxycortisol <-> H2O + Acceptor + Cortisol
119. O2 + Reduced acceptor + Androst-4-ene-3,17-dione <-> H2O + Acceptor + 3-Oxo-13,17-secoandrost-4-ene-17,13alpha-lactone
120. NADP+ + Testosterone <-> H+ + NADPH + Androst-4-ene-3,17-dione
   testosterone 17beta-dehydrogenase (NADP+) (EC 1.1.1.64): Homo sapiens AKR1C3 (P42330), AKR1C2 (P52895); Mus musculus Akr1c21 (Q91WR5); Rattus norvegicus Akr1c1 (Q3MHS3)
   alcohol dehydrogenase (NADP+) (EC 1.1.1.2): Cavia porcellus
   3alpha-hydroxysteroid dehydrogenase (A-specific) (EC 1.1.1.213): Homo sapiens AKR1C2 (P52895)
   carbonyl reductase (NADPH) (EC 1.1.1.184): Oryctolagus cuniculus
   inhibitors (-): EM-1404; Hexestrol; Indomethacin; N-(4-Chlorobenzoyl)-melatonin
121. NADH + H+ + Testosterone <-> NAD+ + Androst-5-ene-3beta,17beta-diol
122. H+ + NADPH + O2 + Testosterone <-> H2O + NADP+ + 19-Hydroxytestosterone
123. H+ + NADPH + Testosterone <-> NADP+ + 4-Androstenediol
   carbonyl reductase (NADPH) (EC 1.1.1.184): Oryctolagus cuniculus
124. NAD+ + Testosterone <-> NADH + H+ + Androst-4-ene-3,17-dione
   3(or 17)beta-hydroxysteroid dehydrogenase (EC 1.1.1.51): Homo sapiens HSD17B10 (Q99714); Rattus norvegicus Akr1c12 (Q2MHD9)
   3alpha(17beta)-hydroxysteroid dehydrogenase (NAD+) (EC 1.1.1.239): Cavia porcellus; Mesocricetus auratus
   estradiol 17beta-dehydrogenase (EC 1.1.1.62): Homo sapiens; Mus musculus Hsd17b8 (P50171); Rattus norvegicus Akr1c1 (Q3MHS3)
   3alpha-hydroxysteroid 3-dehydrogenase (EC 1.1.1.357): Homo sapiens AKR1C2 (P52895)
   inhibitors (-): Triton X-100
125. H+ + NADPH + O2 + 20alpha-Hydroxycholesterol <-> H2O + NADP+ + 17alpha,20alpha-Dihydroxycholesterol
126. H+ + NADPH + O2 + 20alpha-Hydroxycholesterol <-> H2O + NADP+ + 20alpha,22beta-Dihydroxycholesterol
127. H+ + NADPH + O2 + 22beta-Hydroxycholesterol <-> H2O + NADP+ + 20alpha,22beta-Dihydroxycholesterol
128. NADP+ + 11beta,21-Dihydroxy-3,20-oxo-5beta-pregnan-18-al <-> H+ + NADPH + Aldosterone
129. NAD+ + 3alpha-Hydroxy-5beta-pregnane-20-one <-> NADH + H+ + 5beta-Pregnane-3,20-dione
   3alpha-hydroxysteroid dehydrogenase (A-specific) (EC 1.1.1.213): Mesocricetus auratus; Rattus norvegicus Akr1c9 (P23457)
   3(or 17)beta-hydroxysteroid dehydrogenase (EC 1.1.1.51): Rattus norvegicus Akr1c12 (Q2MHD9)
130. NADP+ + 3alpha-Hydroxy-5beta-pregnane-20-one <-> H+ + NADPH + 5beta-Pregnane-3,20-dione
   3alpha-hydroxysteroid dehydrogenase (B-specific) (EC 1.1.1.50): Homo sapiens AKR1C4 (P17516); Mus musculus
   3alpha-hydroxysteroid dehydrogenase (A-specific) (EC 1.1.1.213): Homo sapiens AKR1C2 (P52895); Mesocricetus auratus
   3(or 17)alpha-hydroxysteroid dehydrogenase (EC 1.1.1.209): Mus musculus Akr1c21 (Q91WR5)
   20alpha-hydroxysteroid dehydrogenase (EC 1.1.1.149): Homo sapiens AKR1C1 (Q04828)
   3alpha-hydroxysteroid 3-dehydrogenase (EC 1.1.1.357): Homo sapiens AKR1C4 (P17516), AKR1C3 (P42330), AKR1C1 (Q04828)
131. NADP+ + 17alpha-Hydroxypregnenolone <-> H+ + NADPH + 17alpha-Hydroxyprogesterone
132. NAD+ + 17alpha-Hydroxypregnenolone <-> NADH + H+ + 17alpha-Hydroxyprogesterone
133. H+ + NADPH + O2 + 17alpha-Hydroxypregnenolone <-> H2O + NADP+ + 17alpha,21-Dihydroxypregnenolone
134. NADP+ + 11beta,17alpha,21-Trihydroxy-5beta-pregnane-3,20-dione <-> H+ + NADPH + Cortisol
   Delta4-3-oxosteroid 5beta-reductase (EC 1.3.1.3): Rattus norvegicus
135. Androst-4-ene-3,17-dione <-> 7alpha-Hydroxyandrost-4-ene-3,17-dione
136. H+ + NADPH + O2 + Androst-4-ene-3,17-dione <-> H2O + NADP+ + 19-Hydroxyandrost-4-ene-3,17-dione
137. NAD+ + 21-Hydroxypregnenolone <-> NADH + H+ + 11-Deoxycorticosterone
138. NADP+ + 21-Hydroxypregnenolone <-> H+ + NADPH + 11-Deoxycorticosterone
139. H+ + NADPH + 11-Deoxycortisol <-> NADP+ + 17alpha,21-Dihydroxypregnenolone
140. NADH + H+ + 11-Deoxycortisol <-> NAD+ + 17alpha,21-Dihydroxypregnenolone
141. NAD+ + 3beta-Hydroxyandrost-5-en-17-one <-> NADH + H+ + Androst-4-ene-3,17-dione
142. H+ + NADPH + O2 + 3beta-Hydroxyandrost-5-en-17-one <-> H2O + NADP+ + 16alpha-Hydroxydehydroepiandrosterone
143. NADP+ + 3beta-Hydroxyandrost-5-en-17-one <-> H+ + NADPH + Androst-4-ene-3,17-dione
   With NAD(+) or NADP(+) as acceptor (EC 1.1.1): Mus musculus Akr1c21 (Q91WR5)
144. NAD+ + Androst-5-ene-3beta,17beta-diol <-> NADH + H+ + 3beta-Hydroxyandrost-5-en-17-one
   3(or 17)beta-hydroxysteroid dehydrogenase (EC 1.1.1.51): Homo sapiens HSD17B10 (Q99714); Rattus norvegicus Akr1c12 (Q2MHD9)
145. NADP+ + Androst-5-ene-3beta,17beta-diol <-> H+ + NADPH + 3beta-Hydroxyandrost-5-en-17-one
   estradiol 17beta-dehydrogenase (EC 1.1.1.62): Rattus norvegicus Akr1c1 (Q3MHS3)
146. 19-Hydroxytestosterone <-> 19-Oxotestosterone
147. H+ + NADPH + O2 + 17alpha,20alpha-Dihydroxycholesterol <-> H2O + NADP+ + 4-Methylpentanal + 17alpha-Hydroxypregnenolone
148. O2 + Ferredoxin + 20alpha,22beta-Dihydroxycholesterol <-> Ferredoxin + 4-Methylpentanal + Pregnenolone
149. H+ + NADPH + O2 + 17alpha,21-Dihydroxypregnenolone <-> H2O + NADP+ + 11beta,17alpha,21-Trihydroxypregnenolone
150. H+ + NADPH + 19-Hydroxyandrost-4-ene-3,17-dione <-> NADP+ + 19-Oxoandrost-4-ene-3,17-dione

Pathway: Steroid hormone biosynthesis (SABIO-RK).